MRPL44 (SGD:S000004838)
GO-CAM causal activity model. Organism: Saccharomyces cerevisiae S288C.

Annotated activities:
- MRPL44 acts in mitochondrial translation [PMID 2060626]
- MRPL44 has structural constituent of ribosome [PMID 2060626]
Other statements:
- MRPL44 (located in mitochondrion) [PMID 16823961]
- MRPL44 (part of mitochondrial large ribosomal subunit) [PMID 2060626]